Cadmium Chloride
Fundulus heteroclitus, Comparative Toxicogenomics Database, MeSH D019256

Effects on cell and tissue processes:
- Cadmium Chloride results in decreased excretion, in Kidney Tubules, Proximal (PMID 36201872)
- [Cadmium Chloride results in decreased excretion] which results in decreased export of Texas red, in Kidney Tubules (PMID 36201872)
